Phospholipid metabolism in Herpetosiphon aurantiacus (strain ATCC 23779 / DSM 785 / 114-95)

Class: Lipid metabolism

Member: Phosphate acyltransferase, gene plsX (Haur_0855), UniProt A9AYC1, EC 2.3.1.274
  a fatty acyl-[ACP] + phosphate = an acyl phosphate + holo-[ACP] [RHEA:42292]
  Location: Cytoplasm
  Function: Catalyzes the reversible formation of acyl-phosphate (acyl-PO(4)) from acyl-[acyl-carrier-protein] (acyl-ACP). This enzyme utilizes acyl-ACP as fatty acyl donor, but not acyl-CoA.
  Evidence for the pathway: by sequence model
